farnesene biosynthesis

Organisms with evidence: Arabidopsis thaliana, Artemisia annua, Citrus junos, Cucumis sativus, Malus domestica
Source: PlantCyc 17.0

Identifier: PWY-5725
Pathway class: Sesquiterpenoid Biosynthesis
Linked pathways: (2E,6E)-farnesyl pyrophosphate -> trans, trans-farnesyl pyrophosphate biosynthesis
References: PMID 15896363, 1798765, 15918888, 14740213

Summary:
Farnesenes are a group of closely related sesquiterpenoids and occur as α- and β- isomers. The α-farnesene can exist in four isomeric forms, (E,E)-α-farnesene, (E,Z), (Z,Z), and (Z,E)-α-farnesene, of these, the most abundant one is (E,E)-alpha;-farnesene. (E,E)-α-farnesene is produced by a number of plant tissues in response to herbivory, wounding, pathogen and general defense [PMID 15896363] and it is emitted as an attractant in codling moth and is a sex pheromone in mice [PMID 1798765]. There is also evidence for differential levels of α-farnesene emissions from the flowers of various ecotypes of Arabidopsis, but it is unclear whether this is the E,E or E,Z form of the compound [PMID 15918888]. (E)-β-farnesene is regarded as an alarm pheromone of aphids and wild potato (S. barthaultii) releases this compound from its trichomes as a defense against aphids. This compound can also be detected in the set of volatiles emitted from Arabidopsis flowers [PMID 15918888]. Biosynthesis of (E,E)-α-farnesene has been extensively studied in apples as they result in a serious physiological condition called scald, affecting the commercial aspects of fruit storage and saleability [PMID 14740213]. Accumulation of (E,E)-α-farnesene is in the the epidermal and hypodermal cell layers of fruits, and high levels are reported in the epicuticular coating of scald-susceptible apples during the first weeks of storage [PMID 14740213]. Farnesenes are synthesized via the mevalonate pathway I (eukaryotes and bacteria) through trans, trans-farnesyl pyrophosphate biosynthesis and the final rate limiting enzyme (farnesene synthase) converts (2E,6E)-farnesyl pyrophosphate into farnesene.

Steps:
1. (2E,6E)-farnesyl pyrophosphate => (E,E)-α-farnesene + pyrophosphate (EC 4.2.3.46; RXN-8574)
   enzyme: (E,E)-α-farnesene synthase [Arabidopsis thaliana], encoded by TPS03 (AT4G16740); evidence: PMID 20463089, 12624761. Note: The TPS03 terpene synthase from the Col ecotype of Arabidopsis thaliana is a multifunctional enzyme capable of acting on both geranyl pyrophosphate and (2E,6E)-farnesyl pyrophosphate during in vitro assays. However, it appears that the enzyme has more activity as an (E,E)-α-farnesene synthase in vivo. This may be due to substrate availability based on the subcellular localization of the enzyme. TPS03 does not have any putative N-terminal plastid transit peptide that would direct it to the choloroplast, nor does it have any other obvious motifs that would cause it to be targeted to another organelle. In fact, a cytoplasmic localization was suggested by a GFP fusion protein containing the first 50 amino acids of TPS03. The pools of the (E,E)-α-farnesene precursor (2E,6E)-farnesyl pyrophosphate derived from the methylerythritol phosphate pathway I are much higher in the chloroplast than the pools of FPP. Transcripts for the TPS03 gene are upregulated in Col leaves following treatment with the jasmonic acid mimic coronalon or in response to the insect Plutella xylostella. TPS03 transcripts can also be detected in flowers. Maximum enzyme activity was achieved in the presence of Mg2+, whereas 40 mM K+ did not influence enzymatic activity. Interestingly, two different ecotypes of Arabidopsis thaliana show genetic and enzymatic changes at this locus. The Ws ecotype encodes a non-functional protein at the corresponding locus and produces a different range of volatile emissions. On the other hand, a very similar protein is encoded in the genome of the C24 ecotype of Arabidopsis thaliana. It differs only at one amino acid, with a phenylalanine replacing serine 267 in the Col protein sequence. However, its substrate specificity seems quite different. E-β-ocimene is the main product generated by the C24 TPS03 enzyme (94%). Trace amounts of the related acyclic monoterpenes (Z)-β-ocimene (4%) and myrcene (2%) were also found to be synthesized. However, in marked contrast to the Col TPS03 enzyme, the C24 TPS03 does not appear to have (E,E)-α-farnesene synthase activity [PMID 12624761, 20463089]. The pI of the Ws version of the protein was determined to be 6.65. A partial sequence for the C24 ecotype sequence can be obtained at UniProt.
   enzyme: (E,E)α-farnesene synthase [Cucumis sativus], encoded by afs; evidence: PMID 15310834. Note: A cDNA clone was isolated from leaves of Cucumis sativus that had been treated with jasmonic acid, mechanically damaged or infested with spider mites. The cDNA was recombinantly expressed in E.coli and the moelcular weight of the protein was determined at 65.1 kDa. The protein was shown to catalyze the conversion of (2E,6E)-farnesyl pyrophosphate into (E,E)-α-farnesene.
   enzyme: (E,E)-α-farnesene synthase [Malus domestica], encoded by AFS1; evidence: PMID 14740213. Note: A cDNA clone was isolated from apple Malus domestica fruit peel tissue. The cDNA was recombinantly expressed in E.coli and the molecular weight of the protein was determined at 66 kDa. The protein was shown to catalyze the conversion of (2E,6E)-farnesyl pyrophosphate exclusively into (E,E)-α-farnesene.
   enzyme: (E,E)-α-farnesene synthase [Picea abies], encoded by TPS-Far; evidence: PMID 15310829. Note: A cDNA clone was isolated from the shoots of Norway spruce (Picea abies L. Karst) seedlings. The cDNA cloned and expressed into E. coli where was tested for its terpene synthase activity in the presence of geranyl pyrophosphate, (2E,6E)-farnesyl pyrophosphate and geranylgeranyl pyrophosphate. Of the three tested substrates, only (2E,6E)-farnesyl pyrophosphate amounted any detectable product. The enzyme catalyzed the formation of a single compound: (E,E)-α-farnesene.
   enzyme: alpha farnesene synthase [Malus domestica], encoded by eafar; activated by K+; evidence: PMID 17140613. Note: A cDNA clone was isolated from fruit skin of apple Malus domestica. The cDNA was recombinantly expressed in E. coli and the molecular weight of the protein was determined at 66.2 kDa. The protein was shown to catalyze the conversion of (2E,6E)-farnesyl pyrophosphate into all four isomers of α-farnesene and isomers of β-farnesene. The most abundant product is however (E,E)-α-farnesene followed by (Z,E)-α-farnesene, (Z,E)-α-farnesene and (Z,Z)-α-farnesene. The (E)-β-farnesene and (Z)-β-farnesene isomers are synthesized presumably from a specific isomer of (2E,6E)-farnesyl pyrophosphate.
   enzyme: (E,E)-α-farnesene synthase [Arabidopsis thaliana], encoded by TPS02; located in chloroplast; evidence: PMID 20463089. Note: The TPS02 terpene synthase from the Ws ecotype of Arabidopsis thaliana is a multifunctional enzyme capable of acting on both geranyl pyrophosphate and (2E,6E)-farnesyl pyrophosphate during in vitro assays. However, it appears that the enzyme has more activity as an (E)-beta-ocimene synthase in vivo. This may be due to substrate availability based on the subcellular localization of the enzyme. TPS02 has a putative 25-amino acid N-terminal plastid transit peptide. The first 35 amino acids of the protein were able to target GFP to chloroplasts. The pools of the (E)-β-ocimene precursor geranyl pyrophosphate derived from the methylerythritol phosphate pathway I are much higher in the chloroplast than the pools of FPP. Transcripts for the TPS02 gene are upregulated in Ws leaves following treatment with the jasmonic acid mimic coronalon or in response to the insect Plutella xylostella. TPS02 transcripts can also be detected in flowers. Maximum enzyme activity was achieved in the presence of Mg2+, whereas 40 mM K+ did not influence enzymatic activity. Interestingly, the Col ecotype of Arabidopsis thaliana encodes a non-functional protein at the corresponding locus and produces a different range of volatile emissions.
2. (2E,6E)-farnesyl pyrophosphate => (E)-β-farnesene + pyrophosphate (EC 4.2.3.47; RXN-8422)
   enzyme: (E)-β-farnesene synthase [Abies grandis], encoded by f-γhum (AG5); evidence: PMID 9442047. Note: γ-Humulene synthase is primarily involved in the biosynthesis of sesquiterpenes in Abies grandis (Grand Fir) but has been shown to produce a range of monoterpenes when incubated in the presence of geranyl diphosphate. Sesquiterpenes detected (in decreasing amounts): γ-humulene (28.6%), sibirene (15.1%), longifolene (11.8%), β-himachalene (7.2%), γ-himachalene (5.8%), α-himachalene (4.8%), (S)-β-bisabolene (3.9%), α-longipinene (3.4%), (+)-sativene (3.1%), α-ylangene (2.7%), β-gurjunene (2.0%), (E) γ-bisabolene (1.9%), β-longipinene (1.5%), (E)-β-farnesene (1.3%). A large number of sesquiterpenes produced in small amounts were also detected: α-cubebene (0.9%), (+)-δ-amorphene (0.5%), (-)-α-amorphene (0.5%), β-ylangene (0.3%), longicyclene (0.2%), α-cubebene (0.1%), (-)-β-cubebene (0.1%), α-copaene (0.1%), (Z,E)-germacrene B (0.1%), and cyclosativene (<0.1%). Twenty-six additional sesquiterpenes in amounts below 1% were detected. Monoterpenes detected (in decreasing amounts): (4S)-limonene (65%), terpinolene (21%), β-myrcene (9%), (E)-β-ocimene (5%) and several other detected in minor amounts (less than 1%).
   enzyme: (E)-β-farnesene synthase [Arabidopsis thaliana], encoded by AT5G44630; located in cytosol; evidence: PMID 15918888. Note: The terpene synthase coded by AT5G44630 in Arabidopsis thaliana produces a large number of volatile sesquiterpenes from farnesyl diphosphate. The variety of products can be accounted for by rearrangements in unstable intermediates. The major products are (+)-α-barbatene and (+)-thujopsene, while 11 other identified compounds and a number of unidentified compounds are also produced.
   enzyme: beta-farnesene synthase [Setaria italica], encoded by Seita.7G233500
   enzyme: (E)-β-farnesene synthase [Citrus junos], encoded by CJFS; evidence: PMID 11642326. Note: A cDNA clone was isolated from young leaves of Citrus junos. The cDNA was recombinantly expressed with an in vitro transcription/translation system and the molecular weight of the protein was determined at 62 kDa. The protein was shown to catalyze the conversion of (2E,6E)-farnesyl pyrophosphate to a single product, (E)-β-farnesene.
   enzyme: (E)-β-farnesene synthase [Zea mays], encoded by TPS10; evidence: PMID 16418295. Note: A gene with sequence similarities with terpene synthases from other species was isolated from a maize ESTs library. The gene was introduced into Arabidopsis thaliana (which does not normally release volatile terpenes at the rosette stage) for analysis of mixture of sesquiterpenes produced by the gene product. The enzyme encoded by the maize TPS10 was thereby shown to produce (in decreasing quantities): (E)-β-farnesene, (-)-endo-α-bergamotene, β-sesquiphellandrene, (S)-β-bisabolene, α-zingiberene and sesquisabinene. The gene was also heterologously expressed in Escherichia coli, where it was shown to produce the same mixture of sesquiterpenes.
   enzyme: alpha farnesene synthase [Malus domestica], encoded by eafar; evidence: PMID 17140613. Note: A cDNA clone was isolated from fruit skin of apple Malus domestica. The cDNA was recombinantly expressed in E. coli and the molecular weight of the protein was determined at 66.2 kDa. The protein was shown to catalyze the conversion of (2E,6E)-farnesyl pyrophosphate into all four isomers of α-farnesene and isomers of β-farnesene. The most abundant product is however (E,E)-α-farnesene followed by (Z,E)-α-farnesene, (Z,E)-α-farnesene and (Z,Z)-α-farnesene. The (E)-β-farnesene and (Z)-β-farnesene isomers are synthesized presumably from a specific isomer of (2E,6E)-farnesyl pyrophosphate.
   enzyme: (E-β-farnesene synthase [Zea mays], encoded by TPS1; evidence: PMID 12481088. Note: The TPS1 gene was isolated from a maize EST library based on sequence similarities with terpene synthases from other species. This gene was characterized by heterologous expression in Escherichia coli where it was shown to encode a terpene synthase. The bacterial extract containing the heterologous protein was incubated in the presence of geranyl diphosphate, (2E,6E)-farnesyl diphosphate and geranylgeranyl diphosphate. The enzyme did not accept geranylgeranyl diphosphate as substrate. In the presence of (2E,6E)-farnesyl diphosphate, the enzyme produces three acyclic sesquiterpenes: (2E,6E)-farnesol (45%), (3R,6E)-nerolidol (29%) and (E)-β-farnesene (26%). In the presence of geranyl diphosphate, the enzyme produces two acyclic monoterpenes: (3R)-linalool and geraniol. A chiral analysis of linalool showed that it was almost exclusively in its (3R)-enantiomeric form. Divalent cations are required for activity. Mg2+ and Mn2+ ions gave substantial activity (the highest activity was obtained with Mg2+ at 5 mM). The respective Km values for Mg2+ and Mn2+ are 470 and 26 μM.
   enzyme: (E)-β-farnesene synthase [Picea abies], encoded by TPS-Lon; evidence: PMID 15310829. Note: A cDNA clone was isolated from the shoots of Norway spruce (Picea abies L. Karst) seedlings. The cDNA cloned and expressed into E. coli where was tested for its terpene synthase activity in the presence of geranyl pyrophosphate, (2E,6E)-farnesyl pyrophosphate and geranylgeranyl pyrophosphate. Of the three tested substrates, only (2E,6E)-farnesyl pyrophosphate amounted any detectable product. The enzyme predominantly catalyzed the formation longifolene (60.6%), α-longipinene (14.6%), longicyclene (5.9%), (E)-β-farnesene (3.4%), longiborneol (2.1%), β-longipinene (1.4%), cyclosativene (1.3%), and several other sesquiterpenes represented at less than 1.4%.
   enzyme: β-farnesene synthase [Artemisia annua], encoded by β-FS; evidence: PMID 15896363. Note: A cDNA clone was isolated from Artemisia annua and the cDNA was recombinantly expressed in E.coli. The molecular weight of the expressed protein was determined at 66.9 kDa and it was shown to catalyze the conversion of (2E,6E)-farnesyl pyrophosphate into a single product, (E)-β-farnesene.
   enzyme: (E)-β-farnesene synthase [Mentha x piperita], encoded by Tspa11; evidence: PMID 9371761. Note: A cDNA clone was isolated from young and mature leaves of peppermint. The cDNA was recombinantly expressed in E.coli and the encoded protein was shown to catalyze the conversion of FPP into EbF. The in vitro assay with farnesyl diphosphate and Mg2+ as cofactor the recombinant enzyme produced 85% (E)-β-farnesene, 8% (Z)-β-farnesene and 5% (δ-cadinene.
3. (2E,6E)-farnesyl pyrophosphate => (Z,E)-α-farnesene + pyrophosphate (EC 4.2.3; RXN-8931)
   enzyme: alpha farnesene synthase [Malus domestica], encoded by eafar; evidence: PMID 17140613. Note: A cDNA clone was isolated from fruit skin of apple Malus domestica. The cDNA was recombinantly expressed in E. coli and the molecular weight of the protein was determined at 66.2 kDa. The protein was shown to catalyze the conversion of (2E,6E)-farnesyl pyrophosphate into all four isomers of α-farnesene and isomers of β-farnesene. The most abundant product is however (E,E)-α-farnesene followed by (Z,E)-α-farnesene, (Z,E)-α-farnesene and (Z,Z)-α-farnesene. The (E)-β-farnesene and (Z)-β-farnesene isomers are synthesized presumably from a specific isomer of (2E,6E)-farnesyl pyrophosphate.
   follows step 1

Genes (15): TPS03, afs, AFS1, TPS-Far, eafar, TPS02, f-γhum, AT5G44630, Seita.7G233500, CJFS, TPS10, TPS1, TPS-Lon, β-FS, Tspa11
